Reaction catalysed:
- a reduced flavin + NAD(+) = an oxidized flavin + NADH + 2 H(+)
Rhea reactions: a reduced flavin + NAD(+) = an oxidized flavin + NADH + 2 H(+) (RHEA:31303)
Pathways recorded on its proteins:
- Aromatic compound metabolism; 4-hydroxyphenylacetate degradation; pyruvate and succinate semialdehyde from 4-hydroxyphenylacetate (7)
- Lipid metabolism; steroid biosynthesis (3)
- Aromatic compound metabolism (1)

Swiss-Prot proteins (17 in 16 organisms):
- Acinetobacter baumannii: C1-hpah (Q6Q271)
- Acinetobacter baylyi (strain ATCC 33305 / BD413 / ADP1): tgnA (Q6F9F5)
- Escherichia coli: hpaC (Q57501)
- Kitasatospora aureofaciens (Streptomyces aureofaciens): ctcQ (S4S3E3)
- Klebsiella oxytoca: hpaC (Q48441)
- Lactobacillus johnsonii (strain CNCM I-12250 / La1 / NCC 533): nfr1 (Q74HL7), nfr2 (Q74HL8)
- Mycobacterium tuberculosis (strain ATCC 25618 / H37Rv): hsaB (P9WND9)
- Mycobacterium tuberculosis (strain CDC 1551 / Oshkosh): hsaB (P9WND8)
- Pseudomonas fluorescens: styB (O06835)
- Rhodococcus jostii (strain RHA1): hsaB (Q0S808)
- Rhodococcus sp: nphA2 (Q8RQP9)
- Salmonella dublin: hpaC (Q9RPU2)
- Salmonella typhi: hpaC (Q8Z7Q5)
- Salmonella typhimurium (strain LT2 / SGSC1412 / ATCC 700720): hpaC (Q8ZQ51)
- Schizosaccharomyces pombe (strain 972 / ATCC 24843) (Fission yeast): coq12 (Q9UTQ4)
- Thermus thermophilus (strain ATCC 27634 / DSM 579 / HB8): TTHA0961 (Q5SJP7)

This is EC 1.5.1.36, flavin reductase (NADH).
Other names: NADH-dependent flavin reductase
Class: Oxidoreductases (EC 1.-.-.-) > Acting on the CH-NH group of donors (EC 1.5.-.-) > With NAD(+) or NADP(+) as acceptor (EC 1.5.1.-)
Comments:
- The enzyme from Escherichia coli W catalyzes the reduction of free flavins by NADH.
- The enzyme has similar affinity to FAD, FMN and riboflavin.
- Activity with NADPH is more than 2 orders of magnitude lower than activity with NADH.
